A biochemical reaction

Equation:
L-Pipecolate + FAD <=> FADH2 + (S)-2,3,4,5-Tetrahydropyridine-2-carboxylate

Compounds:
  FAD (C00016, C27H33N9O15P2)
  L-Pipecolate (C00408, C6H11NO2)
  (S)-2,3,4,5-Tetrahydropyridine-2-carboxylate (C00450, C6H9NO2)
  FADH2 (C01352, C27H35N9O15P2)

Substrate-product pairs:
  L-Pipecolate / (S)-2,3,4,5-Tetrahydropyridine-2-carboxylate (RC00083)
  FAD / FADH2 (RC00126)

Pathways:
  Lysine degradation (map00310)
  Metabolic pathways (map01100)

This reaction is L-pipecolate:(acceptor) 1,6-oxidoreductase.
KEGG reaction R02205

Enzymes:
  L-pipecolate dehydrogenase (EC 1.5.99.3)
